5-carboxymethyl-2-hydroxymuconic-semialdehyde:NADP+ oxidoreductase
KEGG reaction R04419

[Equation]
2-Hydroxy-5-carboxymethylmuconate semialdehyde + NADP+ + H2O <=> 5-Carboxymethyl-2-hydroxymuconate + NADPH + H+

[Compounds]
  H2O (C00001, H2O)
  NADPH (C00005, C21H30N7O17P3)
  NADP+ (C00006, C21H29N7O17P3)
  H+ (C00080, H)
  5-Carboxymethyl-2-hydroxymuconate (C04186, C8H8O7)
  2-Hydroxy-5-carboxymethylmuconate semialdehyde (C04642, C8H8O6)

[Substrate-product pairs]
  NADPH / NADP+ (RC00001)
  5-Carboxymethyl-2-hydroxymuconate / 2-Hydroxy-5-carboxymethylmuconate semialdehyde (RC00254)

[Pathways]
  Tyrosine metabolism (map00350)
  Metabolic pathways (map01100)
  Microbial metabolism in diverse environments (map01120)
  Degradation of aromatic compounds (map01220)

[Enzymes]
  1.2.1.46 formaldehyde dehydrogenase (EC 1.1.1.312)

[Orthologs]
  2-hydroxy-4-carboxymuconate semialdehyde hemiacetal dehydrogenase (ligC, K10219)
